EC 3.2.1.168: hesperidin 6-O-alpha-L-rhamnosyl-beta-D-glucosidase

Reaction catalysed:
- (2S)-hesperidin + H2O = rutinose + (2S)-hesperetin
Other names: rutinosidase
Comments:
- The enzyme exhibits high specificity toward 7-O-linked flavonoid beta-rutinosides.
Class: Hydrolases (EC 3.-.-.-) > Glycosylases (EC 3.2.-.-) > Glycosidases, i.e. enzymes hydrolyzing O- and S-glycosyl compounds (EC 3.2.1.-)
Rhea reactions: (2S)-hesperidin + H2O = rutinose + (2S)-hesperetin (RHEA:28134)
